Relations of Homo sapiens LINC02497 in Comparative Toxicogenomics Database, through Pathway Commons

LINC02497 is affected by permethrin [PMID 37047231].